RHEA:14721: zeatin O-beta-D-xylosyltransferase

Enzyme classification: EC 2.4.2.40, zeatin O-beta-D-xylosyltransferase
Equation: zeatin + UDP-alpha-D-xylose = O-beta-D-xylosylzeatin + UDP + H(+)
Left side:
- zeatin: CHEBI:15333; formula C10H13N5O, charge 0; SMILES CC(=CCNc1ncnc2[nH]cnc12)CO
- UDP-alpha-D-xylose [UDP-α-D-xylose(2−)]: CHEBI:57632; formula C14H20N2O16P2, charge -2; SMILES O=c1ccn([C@@H]2O[C@H](COP(=O)([O-])OP(=O)([O-])O[C@H]3OC[C@@H](O)[C@H](O)[C@H]3O)[C@@H](O)[C@H]2O)c(=O)[nH]1
Right side:
- O-beta-D-xylosylzeatin [O-β-D-xylosylzeatin]: CHEBI:17438; formula C15H21N5O5, charge 0; SMILES C/C(=C/CNc1ncnc2[nH]cnc12)CO[C@@H]1OC[C@@H](O)[C@H](O)[C@H]1O
- UDP [UDP(3−)]: CHEBI:58223; formula C9H11N2O12P2, charge -3; SMILES O=c1ccn([C@@H]2O[C@H](COP(=O)([O-])OP(=O)([O-])[O-])[C@@H](O)[C@H]2O)c(=O)[nH]1
- H(+) [hydron]: CHEBI:15378; formula H, charge 1; SMILES [H+]
Reaction SMILES (left to right): [H]C(CNC1=C2N=CNC2=NC=N1)=C(C)CO.O=C1C=CN([C@@H]2O[C@H](COP(=O)([O-])OP(=O)([O-])O[C@H]3OC[C@@H](O)[C@H](O)[C@H]3O)[C@@H](O)[C@H]2O)C(=O)N1>>C/C(=C/CN/C1=N/C=N\C2=C1N=CN2)CO[C@@H]1OC[C@@H](O)[C@H](O)[C@H]1O.O=C1C=CN([C@@H]2O[C@H](COP(=O)([O-])OP(=O)([O-])[O-])[C@@H](O)[C@H]2O)C(=O)N1.[H+]
Status: approved, chemically balanced.
Gene Ontology function: GO:0050404 zeatin O-beta-D-xylosyltransferase activity
Cross-references: KEGG R02119; MetaCyc ZEATIN-O-BETA-D-XYLOSYLTRANSFERASE-RXN
Comment: Published in: Substrate specificity and domain analyses of zeatin O-glycosyltransferases Martin, R.C.; Cloud, K.A.; Mok, M.C.; Mok, D.W.S.; Plant Growth Regul. 32, 289-293 (2000)

Enzymes curated in Swiss-Prot (1 proteins, 1 organisms):
- Phaseolus vulgaris (Kidney bean) (French bean): ZOX1, Zeatin O-xylosyltransferase (P56725; physiological direction left-to-right; experimental; PMID:10364407)

Literature: PMID:16593839
